Pathway figure: Mediation model including multimorbidity
Paper: Developmental trauma in functional motor disorder: the mediating roles of affective symptoms and multimorbidity. Petr Sojka, et al. Psychol Med. 2026;56(NA). PMC13079214, F4

Caption: Mediation model including multimorbidity. Expanded Bayesian structural equation model incorporating multimorbidity (MMi) – defined as the total count of co-occurring medical, neurological, and psychiatric conditions – as an additional mediator of the relationship between childhood trauma and symptom severity in functional movement disorder (FMD). The latent variable Childhood Trauma Questionnaire (CTQ) represents five forms of childhood adversity: emotional abuse (EA), emotional neglect (EN), physical abuse (PA), physical neglect (PN), and sexual abuse (SA). The latent variable Affective Symptoms (DEPANX) is indicated by the Beck Depression Inventory–II (BDI) and the State–Trait Anxiety Inventory – Trait form (STAI). The latent variable Functional Movement Disorder Symptom Severity (FMD) is represented by the Subjective Motor Symptom Severity Scale (SMSS), Cognitive Complaints Questionnaire (QPC), Fatigue Severity Scale (FSS), and the Pain (average). The model shows that higher CTQ scores have small effects on MMi; MMi is associated with both affective symptoms and FMD severity but does not mediate the CTQ → FMD association. The principal pathway linking childhood trauma to FMD symptoms operates through affective symptoms (CTQ → DEPANX → FMD). Standardized path coefficients are shown adjacent to arrows
